Chang2011_MetabolicNetworkReconstruction_ChlamydomonasReinhardtii (BioModels MODEL1106200000): Fructose and mannose metabolism
Organism: Chlamydomonas reinhardtii
15 reactions and 17 genes.

1. ATP:D-mannose 6-phosphotransferase
   ATP + D-Mannose => ADP + H+ + D-Mannose 6-phosphate  (cytosol)
   Genes: CRv4_Au5.s1.g1623.t1 or CRv4_Au5.s2.g9153.t1

2. D-mannose-6-phosphate aldose-ketose-isomerase, EC 5.3.1.8
   D-Mannose 6-phosphate <=> beta-D-Fructose 6-phosphate  (cytosol)
   Genes: CRv4_Au5.s2.g9754.t1

3. ATP:D-fructose-6-phosphate 2-phosphotransferase, EC 2.7.1.105
   ATP + beta-D-Fructose 6-phosphate => ADP + D-Fructose 2,6-bisphosphate + H+  (cytosol)
   Genes: CRv4_Au5.s1.g2412.t1 or CRv4_Au5.s1.g2413.t1 or CRv4_Au5.s16.g6105.t1

4. D-Fructose-2,6-bisphosphate 2-phosphohydrolase, EC 3.1.3.46
   D-Fructose 2,6-bisphosphate + H2O => beta-D-Fructose 6-phosphate + Phosphate  (cytosol)
   Genes: CRv4_Au5.s16.g6105.t1

5. D-Mannose 6-phosphate 1,6-phosphomutase
   D-Mannose 6-phosphate <=> D-mannose 1-phosphate  (cytosol)
   Genes: CRv4_Au5.s1.g2118.t1 or CRv4_Au5.s14.g5595.t1

6. GTP:alpha-D-mannose-1-phosphate guanylyltransferase
   GTP + H+ + D-mannose 1-phosphate => GDP-D-mannose + Diphosphate  (cytosol)
   Genes: CRv4_Au5.s16.g6509.t1

7. ATP:D-mannose 6-phosphotransferase, chloroplast, EC 2.7.1.1, 2.7.1.7
   ATP + D-Mannose => ADP + H+ + D-Mannose 6-phosphate  (chloroplast)
   Genes: CRv4_Au5.s1.g1623.t1 or CRv4_Au5.s2.g9153.t1

8. beta-D-Fructose 1,6-bisphosphate 1-phosphohydrolase, EC 3.1.3.11
   beta-D-Fructose 1,6-bisphosphate + H2O => beta-D-Fructose 6-phosphate + Phosphate  (cytosol)
   Genes: CRv4_Au5.s7.g14206.t1

9. beta-D-Fructose 1,6-bisphosphate 1-phosphohydrolase, chloroplast, EC 3.1.3.11
   beta-D-Fructose 1,6-bisphosphate + H2O => beta-D-Fructose 6-phosphate + Phosphate  (chloroplast)
   Genes: CRv4_Au5.s12.g3286.t1

10. D-Fructose 2-phosphate phosphatase
   beta-D-fructose 2-phosphate + H2O => beta-D-fructose + Phosphate  (chloroplast)

11. ATP:D-fructose 1-phosphotransferase, EC 2.7.1.3
   ATP + beta-D-fructose => ADP + D-fructose 1-phosphate + H+  (chloroplast)
   Genes: CRv4_Au5.s1.g1879.t1

12. D-Fructose 1-phosphate D-glyceraldehyde-3-phosphate-lyase, EC 4.1.2.13
   D-fructose 1-phosphate <=> Dihydroxyacetone phosphate + D-Glyceraldehyde  (chloroplast)
   Genes: CRv4_Au5.s1.g1108.t1 or CRv4_Au5.s2.g8669.t1

13. alpha-D-Glucose aldose-ketose-isomerase, EC 5.3.1.7
   alpha-D-glucose <=> beta-D-fructose  (chloroplast)
   Genes: CRv4_Au5.s12.g3687.t1

14. D-mannose aldose-ketose-isomerase
   D-Mannose <=> beta-D-fructose  (chloroplast)

15. D-Glucitol:NADP+ 1-oxidoreductase, EC 1.1.1.2, 1.1.1.21
   NADP+ + D-Sorbitol <=> alpha-D-glucose + H+ + NADPH  (chloroplast)
   Genes: CRv4_Au5.s4.g11600.t1 or CRv4_Au5.s6.g12919.t1

Genes: CRv4_Au5.s1.g1879.t1, CRv4_Au5.s12.g3687.t1, CRv4_Au5.s1.g1623.t1, CRv4_Au5.s2.g9153.t1, CRv4_Au5.s7.g14206.t1, CRv4_Au5.s12.g3286.t1, CRv4_Au5.s16.g6105.t1, CRv4_Au5.s1.g1108.t1, CRv4_Au5.s2.g8669.t1, CRv4_Au5.s16.g6509.t1, CRv4_Au5.s2.g9754.t1, CRv4_Au5.s1.g2118.t1, CRv4_Au5.s14.g5595.t1, CRv4_Au5.s1.g2412.t1, CRv4_Au5.s1.g2413.t1, CRv4_Au5.s4.g11600.t1, CRv4_Au5.s6.g12919.t1